Increase, CNS Neural cell death
Key event 2195, AOP-Wiki

Level of organisation: Cellular
Upstream events: Acetylcholinesterase (AchE) Inhibition; Activation, Glutamate-gated chloride channels; Increase, Reactive oxygen species
Downstream events: Decrease, elavl3; Decrease, sox10; Decrease, mbp; decreased, Intellectual Quotient

Part of:
- Neuron defect induced early behavioral change (AOP 471, as molecular initiating event)
- Decreased DNA methylation of FAM50B/PTCHD3 leading to IQ loss of children via PI3K-Akt pathway (AOP 569, as key event)